Pathway figure: Illicit Drug‐Derived Volatile Organic Compounds as Markers for Application in Noncontact Detection Technology
Paper: Illicit Drug‐Derived Volatile Organic Compounds as Markers for Application in Noncontact Detection Technology. Minwoo Kim, et al. Chem Rec. 2025 Dec 13;26(3). PMC12996762, F2

Caption: General scheme of terpene synthesis pathway in Cannabis
